A KEGG ortholog group

Diseases
- Congenital anomalies of kidney and urinary tract (H01867)

Functional classification
- KEGG Orthology (KO) > Brite Hierarchies > Protein families: genetic information processing > Mitochondrial biogenesis
- Mitochondrial biogenesis > Mitochondrial quality control factors > Regulator of mitochondrial biogenesis > Other regulator of mitochondrial biogenesis

Name of this ortholog: nuclear receptor-interacting protein 1
KEGG ortholog K17965
Symbol: NRIP1

Genes in model organisms
- Homo sapiens (human): NRIP1
- Mus musculus (house mouse): Nrip1
- Rattus norvegicus (rat): Nrip1
- Danio rerio (zebrafish): nrip1b, nrip1a

References
- Chen Y et al. Roles of transcriptional corepressor RIP140 and coactivator PGC-1alpha in energy state of chronically infarcted rat hearts and mitochondrial function of cardiomyocytes. Mol Cell Endocrinol 362:11-8 (2012) doi:10.1016/j.mce.2012.03.023
- Teyssier C et al. Receptor-interacting protein 140 binds c-Jun and inhibits estradiol-induced activator protein-1 activity by reversing glucocorticoid receptor-interacting protein 1 effect. Mol Endocrinol 17:287-99 (2003) doi:10.1210/me.2002-0324
